DVL2 (Homo sapiens): relations recorded in Comparative Toxicogenomics Database
Gene-to-gene relations here were derived automatically, often by joining two papers through a shared chemical. They need not mean that one gene acts on the other.

DVL2 has its expression controlled by INS [PMID 28628672]; PPARA [PMID 19710929]; WNT1 [PMID 30171970].
DVL2 is affected by 2-methylcholine [PMID 21179406]; 3-isobutyl-1-methyl-7H-xanthine [PMID 28628672]; Atropine [PMID 17390078]; Copper [PMID 30911355]; FR900359 [PMID 37730182]; Glyphosate [PMID 31295307]; N(alpha)-methyl-L-tryptophan [PMID 31054353]; Nicotine [PMID 16949557]; acrolein [PMID 32699268]; aflatoxin B1 [PMID 27153756]; alpha-pinene [PMID 32699268]; aristolochic acid A [PMID 33212167]; benzo[a]pyrene [PMID 27901495]; bisphenol A [PMID 29275510]; bisphenol F [PMID 28628672, 34186270]; caffeine [PMID 35688186]; chelator [PMID 30911355]; dexamethasone [PMID 28628672]; dioxygen [PMID 34648812]; indometacin [PMID 28628672]; niclosamide [PMID 19772353, 21531761, 30143678]; ozone [PMID 32699268]; paclitaxel [PMID 34648812]; paraquat; parathion [PMID 17390078].
DVL2 is affected by pirinixic acid [PMID 19710929]; proanthocyanidin [PMID 37551626]; ribonucleotide; trichostatin A [PMID 18538736]; volatile organic compound [PMID 32699268].